YBX1 (Y box binding protein 1)
Signalling relations curated in SPIKE. Organism: Homo sapiens.

- Member of: Spliceosomal E Complex (complex); Spliceosomal active C complex with lariat containi (complex)
- Upstream: MYC activates (+) YBX1 by transcription regulation. MYC putative target genes [Zeller 2006, PMID 17093053]
- Upstream: TWIST1 regulates (effect not stated) YBX1 by transcription regulation [Shiota 2008, PMID 18172301]
- Upstream: AKT1 activates (+) YBX1 by phosphorylation [Sutherland 2005, PMID 15806160]
- Downstream: YBX1 activates (+) NEIL2 by physical interaction [Das 2007, PMID 17611195]
- Interacts with: HABP4 (Y2H) [PMID 19523114]; MAP4K4 [PMID 14743216]; GSK3B [PMID 16198352]; YWHAZ [PMID 15161933]; C1QBP (IP) [PMID 16713569]; SKP1 (IP) [PMID 16797541]; HNRNPD (Y2H) [PMID 17145710]; MAPK1 [PMID 16198352]; MAP3K14 (Y2H) [PMID 14743216, 17145710]; UBXN2B (Y2H) [PMID 12674497]; TP53 (IP) [PMID 16713569]; FBXO33 (IP) [PMID 16797541]; SF3A2 [PMID 17332742]; UBC (IP) [PMID 16797541]; FUS (IP) [PMID 16713569]; UBE2O (Y2H) [PMID 19549727]; PITX2 (IP) [PMID 19174163]; CUL1 (IP) [PMID 16797541]; HNRNPK (IP) [PMID 16713569]; PSMC5 (Y2H) [PMID 12674497]; LOC440264 (Y2H) [PMID 12674497]; NUP43 (Y2H) [PMID 12674497]; ACTB (Y2H) [PMID 17145710]